saliniketal A (cpd47817) in ModelSEED biochemistry

formula C22H37NO5, charge 0, mass 395.538; SMILES C/C(=C/C=C/[C@H](C)[C@H](O)[C@@H](C)[C@@H](O)[C@@H](C)[C@@H]1O[C@@]2(C)CC[C@H](O2)[C@H]1C)C(N)=O; InChIKey GRVRRAOIXXYICO-XVBWCICRSA-N

MetaCyc CPD-21939

Formed in:
- Donor-H2 + salinisporamycin A <=> Acceptor + 5,7-dihydroxy-6-methylnaphthalene-1,4-dione + saliniketal A (rxn59437)
- H2O + salinisporamycin A <=> H+ + 2,6,8-trihydroxy-7-methylnaphthalene-1,4-dione + saliniketal A (rxn60222)